Published model iMP429_fixed: Thiamine metabolism
Organism: an organism that the file does not name
2 reactions and 2 genes.
The model file names no subsystems; reactions are grouped by the subsystem or pathway that their identifiers have in BiGG, VMH, KEGG or MetaCyc, so a group may be only a fragment of its pathway.

1. 4 amino 5 hydroxymethyl 2 methylpyrimidine synthetase
   5-amino-1-(5-phospho-D-ribosyl)imidazole + H2O → 4-Amino-5-hydroxymethyl-2-methylpyrimidine + Glycolaldehyde + 0.5 O2 + phosphate  (cytosol)
   Genes: stu0747

2. thiamine diphosphokinase, EC 2.7.6.2
   ATP(4-) + Thiamin → AMP + H+ + Thiamine diphosphate  (cytosol)
   Genes: stu1796